STXBP1 (Homo sapiens): relations recorded in Comparative Toxicogenomics Database
This database curates links between chemicals and genes. Its gene-to-gene pairs are inferred by rule, often only because both genes are linked to the same chemical, so the cited papers may not show a direct effect.

STXBP1 has its expression controlled by NOG [PMID 27188386].
STXBP1 has its state changed by AQP7 [PMID 11972053, 32406909]; AQP9 [PMID 11972053, 19341753, 32406909]; AS3MT [PMID 28537708, 32406909]; CTSL [PMID 23968587, 32406909]; GSTO1 [PMID 16930657, 32406909]; PNP [PMID 12928150, 19248796, 32406909]; SLCO1B1 [PMID 16479312, 32406909].
STXBP1 is affected by 17beta-estradiol [PMID 21185374]; 2,2',4,4'-Tetrabromodiphenyl ether [PMID 31675489]; 2,4-dibromophenyl 2,4,6-tribromophenyl ether [PMID 31675489]; 4,4'-sulfonyldiphenol [PMID 34186270]; Aflatoxin B2 alpha [PMID 30157460]; CGP 52608 [PMID 28238834]; N(alpha)-methyl-L-tryptophan [PMID 31054353]; all-trans-retinoic acid [PMID 33167477]; arsenite(3-) [PMID 32406909]; benzo[a]pyrene [PMID 27901495]; benzo[e]pyrene [PMID 30157460]; bisphenol A [PMID 26063408, 29275510, 31675489, 33376534, 34186270]; bisphenol F [PMID 34186270]; cadmium atom [PMID 35301059]; cobalt dichloride [PMID 17553155]; decabromodiphenyl ether [PMID 31675489]; deguelin [PMID 33512557]; diallyl trisulfide [PMID 34995734]; dorsomorphin [PMID 27188386]; doxorubicin [PMID 29803840]; genistein [PMID 20884965]; heroin [PMID 16710320]; ivermectin [PMID 32959892]; lead(0) [PMID 28903495]; methapyrilene [PMID 30157460].
STXBP1 is affected by methylmercury chloride [PMID 23179753, 26272509, 27188386]; paracetamol [PMID 21420995, 22230336, 25704631, 29067470, 33387578]; phenylmercury acetate [PMID 26272509, 27188386]; pinostrobin [PMID 37777166]; potassium dichromate [PMID 23718831]; rotenone [PMID 33512557]; sunitinib [PMID 31533062]; tetrahydropalmatine [PMID 20109541]; trichostatin A [PMID 23558232, 24935251, 28542535]; valproic acid [PMID 22083351, 24935251, 29154799]; vorinostat [PMID 27188386].
STXBP1 is in a complex with G3BP1; RORA.